Data on one enzyme class from the literature (BRENDA) (part 3 of 3)
Reaction: 8-[(1R,2R)-3-oxo-2-{(Z)-pent-2-enyl}cyclopentyl]octanoate + NADP+ = (15Z)-12-oxophyto-10,15-dienoate + NADPH + H+

Purification:
- by affinity chromatography; Arabidopsis thaliana [Beynon 2009]
- OPR1, OPR2 and OPR3; Arabidopsis thaliana [Schaller 2000]
- purified in enzymatically active form; Capnoides sempervirens [Schaller 1997]
- recombinant His-tagged enzyme from Escherichia coli by nickel affinity chromatography; Oryza sativa [Sobajima 2003]
- recombinant His-tagged isozyme OPR1 from Escherichia coli by nickel affinity chromatography; Solanum lycopersicum [Strassner 2002]
- recombinant His-tagged isozyme OPR2 from Escherichia coli by nickel affinity chromatography; Solanum lycopersicum [Strassner 2002]
- recombinant His-tagged isozyme OPR3 from Escherichia coli by nickel affinity chromatography; Solanum lycopersicum [Strassner 2002]
- recombinant isozyme from Escherichia coli; Pisum sativum [Matsui 2004]
- recombinant isozyme OPR3 from Escherichia coli by nickel-imino-diacetic acid affinity chromatography; Arabidopsis thaliana [Malone 2004]
- recombinant protein; Arabidopsis sp. [Costa 2000]
- recombinant tagged isozymes OPR1-3 from Escherichia coli by affinity chromatography; Arabidopsis thaliana [Strassner 2002]

Application:
- environmental protection (2,4,6-trinitrotoluene detoxofication, use of plants to remove environmental pollutants); Arabidopsis thaliana [Beynon 2009]

Organism:
- isoform OPR1, expression in; Escherichia coli [Fox 2005]

Enzyme: EC 1.3.1.42: 12-oxophytodienoate reductase.
Names used:
- isozymes belong to subgroup I of the 12-oxophytodienoate reductase enzyme family; Pisum sativum [Matsui 2004]
- 12-oxo phytodienoic acid reductase; Zea mays [Engelberth 2007]
- 12-oxo-phytodienoate acid reductase; Chlamydomonas reinhardtii, Zea mays, Sorghum bicolor, Oryza sativa, Physcomitrium patens, Volvox carteri, Populus trichocarpa, Medicago truncatula, Picea sitchensis, Selaginella moellendorffii, Arabidopsis thaliana [Li 2009]
- 12-oxo-phytodienoic acid reductase; Zea mays, Oryza sativa [Gu 2008, Yara 2008, Li 2011]
- 12-oxophytodienoate reductase; Solanum lycopersicum [Breithaupt 2009]
- 12-oxophytodienoate reductase 1; Solanum lycopersicum, Populus tremula x Populus alba [Kudisch 2020, Komarkova 2020]
- 12-oxophytodienoate reductase 3; Solanum lycopersicum, Arabidopsis thaliana [Breithaupt 2009, Maynard 2020]
- 12-oxophytodienoate reductase isoform 3; Arabidopsis thaliana [Han 2011]
- 12-oxophytodienoate-10,11-reductase; Capnoides sempervirens, Arabidopsis sp. [Schaller 1997, Schaller 1998, Costa 2000]
- 12-oxophytodienoate10,11-reductase; Zea mays [Engelberth 2007]
- CsOPR3; Camellia sinensis [Xin 2017]
- cyclopentenone reductase; Zea mays [Vick 1982]
- HvOPR1; Hordeum vulgare [Abu-Romman 2012]
- morphine reductase (the enzyme is closely related to the isoforms of old yellow enzyme with major differences in the kinetic properties); Pseudomonas putida [Craig 1998]
- old yellow enzyme; Saccharomyces pastorianus, Saccharomyces cerevisiae [Schaller 1997, Costa 2000]
- OPDA reductase; Arabidopsis thaliana, Oryza sativa [Schaller 1997, Tani 2008, Yara 2008]
- OPDA reductase I; Capnoides sempervirens [Schaller 1998]
- OPR; Arabidopsis sp., Solanum lycopersicum, Arabidopsis thaliana, Oryza sativa, Chlamydomonas reinhardtii, Zea mays, Sorghum bicolor, Physcomitrium patens, Volvox carteri, Populus trichocarpa, Medicago truncatula, Picea sitchensis, Selaginella moellendorffii, Camellia sinensis [Costa 2000, Breithaupt 2001, Strassner 2002, Sobajima 2003, Malone 2004, Yara 2008, Beynon 2009, Li 2009, Xin 2017]
- OPR-1 (isozyme); Solanum lycopersicum [Hall 2007]
- OPR-3 (isozyme); Solanum lycopersicum [Hall 2007]
- OPR1; Arabidopsis thaliana, Arabidopsis sp., Capnoides sempervirens, Solanum lycopersicum, Pisum sativum, Oryza sativa, Populus tremula x Populus alba [Schaller 1998, Biesgen 1999, Costa 2000, Schaller 2000, Breithaupt 2001, Matsui 2004, Yara 2008, Breithaupt 2009, Beynon 2009, Kudisch 2020, Komarkova 2020]
- OPR1 (isozyme); Zea mays [Engelberth 2007, Gu 2008]
- OPR2; Arabidopsis thaliana, Arabidopsis sp., Pisum sativum [Biesgen 1999, Costa 2000, Schaller 2000, Matsui 2004, Beynon 2009]
- OPR2 (isozyme); Zea mays [Engelberth 2007]
- OPR3; Arabidopsis thaliana, Pisum sativum, Oryza sativa, Solanum lycopersicum [Schaller 2000, Matsui 2004, Yara 2008, Breithaupt 2009, Beynon 2009, Han 2011, Pigolev 2018, Maynard 2020]
- OPR3 (isozyme); Zea mays [Engelberth 2007]
- OPR3 oxidoreductase; Arabidopsis sp. [Costa 2000]
- OPR4; Pisum sativum [Matsui 2004]
- OPR4 (isozyme); Zea mays [Engelberth 2007]
- OPR5; Pisum sativum [Matsui 2004]
- OPR5 (isozyme); Zea mays [Engelberth 2007]
- OPR6; Pisum sativum [Matsui 2004]
- OPR6 (isozyme); Zea mays [Engelberth 2007]
- OPR7 (isozyme); Zea mays [Engelberth 2007]
- OPR7 (reduces both enantiomeric forms of 12-oxo-cis-phythodienoic acid); Oryza sativa [Tani 2008]
- OPR8 (isozyme); Zea mays [Engelberth 2007]
- OPRI; Capnoides sempervirens, Triticum aestivum [Schaller 1998, Dong 2013]
- OPRII; Capnoides sempervirens [Schaller 1998]
- OsOPR01-1; Oryza sativa [Li 2011]
- OsOPR02-1; Oryza sativa [Li 2011]
- OsOPR04-1; Oryza sativa [Li 2011]
- OsOPR06-1; Oryza sativa [Li 2011]
- OsOPR08-1; Oryza sativa [Li 2011]
- OsOPR10; Oryza sativa [Li 2011]
- OsOPR11; Oryza sativa [Li 2011]
- OsOPR6; Oryza sativa [Li 2011]
- OsOPR7; Oryza sativa [Li 2011]
- OsOPR8; Oryza sativa [Li 2011]
- oxophytodienoate reductase; Arabidopsis thaliana, Triticum aestivum [Beynon 2009, Dong 2013]
- oxophytodienoic acid reductase; Pisum sativum [Matsui 2004]
- OYE; Saccharomyces cerevisiae [Schaller 1997, Schaller 1998, Costa 2000, Schaller 2000]
- phytodienoic acid reductase; Oryza sativa, Solanum lycopersicum, Arabidopsis thaliana [Yara 2008, Breithaupt 2009, Beynon 2009]
- S64; Pisum sativum [Ishiga 2002]
- S64 (i.e. isozyme PsOPR2); Pisum sativum [Matsui 2004]
- TaOPR1; Triticum aestivum [Dong 2013]

References:
[Vick 1982] Vick, B.A.; Zimmerman, D.C. Levels of oxygenated fatty acids in young corn and sunflower plants (1982), Plant Physiol., 69, 1103-1108.
[Schaller 1997] Schaller, F.; Weiler, E.W. Molecular cloning and characterization of 12-oxophytodienoate reductase, an enzyme of the octadecanoid signaling pathway from Arabidopsis thaliana. Structural and functional relationship to yeast old yellow enzyme (1997), J. Biol. Chem., 272, 28066-28072.
[Schaller 1998] Schaller, F.; Hennig, P.; Weiler, E.W. 12-Oxophytodienoate-10,11-reductase: occurrence of two isoenzymes of different specificity against stereoisomers of 12-oxophytodienoic acid (1998), Plant Physiol., 118, 1345-1351.
[Biesgen 1999] Biesgen, C.; Weiler, E. Structure and regulation of OPR1 and OPR2, two closely related genes encoding 12-oxophytodienoic acid-10,11-reductases from Arabidopsis thaliana (1999), Planta, 208, 155-165.
[Costa 2000] Costa, C.L.; Arruda, P.; Benedetti, C.E. An Arabidopsis gene induced by wounding functionally homologous to flavoprotein oxidoreductases (2000), Plant Mol. Biol., 44, 61-71.
[Schaller 2000] Schaller, F.; Biesgen, C.; Muessig, C.; Altmann, T.; Weiler, E.W. 12-Oxophytodienoate reductase 3 (OPR3) is the isoenzyme involved in jasmonate biosynthesis (2000), Planta, 210, 979-984.
[Breithaupt 2001] Breithaupt, C.; Strassner, J.; Breitinger, U.; Huber, R.; Macheroux, P.; Schaller, A.; Clausen, T. X-ray structure of 12-oxophytodienoate reductase 1 provides structural insight into substrate binding and specificity within the family of OYE (2001), Structure, 9, 419-429.
[Matsui 2004] Matsui, H.; Nakamura, G.; Ishiga, Y.; Toshima, H.; Inagaki, Y.; Toyoda, K.; Shiraishi, T.; Ichinose, Y. Structure and expression of 12-oxophytodienoate reductase (subgroup I) genes in pea, and characterization of the oxidoreductase activities of their recombinant products (2004), Mol. Genet. Genomics, 271, 1-10.
[Ishiga 2002] Ishiga, Y.; Funato, A.; Tachiki, T.; Toyoda, K.; Shiraishi, T.; Yamada, T.; Ichinose, Y. Expression of the 12-oxophytodienoic acid 10,11-reductase gene in the compatible interaction between pea and fungal pathogen (2002), Plant Cell Physiol., 43, 1210-1220.
[Strassner 2002] Strassner, J.; Schaller, F.; Frick, U.B.; Howe, G.A.; Weiler, E.W.; Amrhein, N.; Macheroux, P.; Schaller, A. Characterization and cDNA-microarray expression analysis of 12-oxophytodienoate reductases reveals differential roles for octadecanoid biosynthesis in the local versus the systemic wound response (2002), Plant J., 32, 585-601.
[Sobajima 2003] Sobajima, H.; Takeda, M.; Sugimori, M.; Kobashi, N.; Kiribuchi, K.; Cho, E.M.; Akimoto, C.; Yamaguchi, T.; Minami, E.; Shibuya, N.; Schaller, F.; Weiler, E.W.; Yoshihara, T.; Nishida, H.; Nojiri, H.; Omori, T.; Nishiyama, M.; Yamane, H. Cloning and characterization of a jasmonic acid-responsive gene encoding 12-oxophytodienoic acid reductase in suspension-cultured rice cells (2003), Planta, 216, 692-698.
[Malone 2004] Malone, T.E.; Madson, S.E.; Wrobel, R.L.; Jeon, W.B.; Rosenberg, N.S.; Johnson, K.A.; Bingman, C.A.; Smith, D.W.; Phillips, G.N., Jr.; Markley, J.L.; Fox, B.G. X-ray structure of Arabidopsis At2g06050, 12-oxophytodienoate reductase isoform 3 (2004), Proteins, 58, 243-245.
[Fox 2005] Fox, B.G.; Malone, T.E.; Johnson, K.A.; Madson, S.E.; Aceti, D.; Bingman, C.A.; Blommel, P.G.; Buchan, B.; Burns, B.; Cao, J.; Cornilescu, C.; Doreleijers, J.; Ellefson, J.; Frederick, R.; Geetha, H.; Hruby, D.; Jeon, W.B.; Kimball, T.; Kunert, J.; Markley, J.L.; Newman, C.; Olson, A.; Peterson, F.C.; Phillips, G.N.; Primm, J.; Ramirez, B.; Rosenberg, N.S.; Runnels, M.; Seder, K.; Shaw, J.; Smith, D.W.; Sreenath, H.; Song, J.; Sussman, M.R.; Thao, S.; Troestler, D.; Tyler, E.; Tyler, R.; Ulrich, E.; Vinarov, D.; Vojtik, F.; Volkman, B.F.; Wesenberg, G.; Wrobel, R.L.; Zhang, J.; Zhao, Q.; Zolnai, Z. X-ray structure of Arabidopsis At1g77680, 12-oxophytodienoate reductase isoform 1 (2005), Proteins, 61, 206-208.
[Craig 1998] Craig, D.H.; Moody, P.C.; Bruce, N.C.; Scrutton, N.S. Reductive and oxidative half-reactions of morphinone reductase from Pseudomonas putida M10: a kinetic and thermodynamic analysis (1998), Biochemistry, 37, 7598-7607.
[Hall 2007] Hall, M.; Stueckler, C.; Kroutil, W.; Macheroux, P.; Faber, K. Asymmetric bioreduction of activated alkenes using cloned 12-oxophytodienoate reductase isoenzymes OPR-1 and OPR-3 from Lycopersicon esculentum (tomato): a striking change of stereoselectivity (2007), Angew. Chem., 46, 3934-3937.
[Engelberth 2007] Engelberth, J.; Seidl-Adams, I.; Schultz, J.C.; Tumlinson, J.H. Insect elicitors and exposure to green leafy volatiles differentially upregulate major octadecanoids and transcripts of 12-oxo phytodienoic acid reductases in Zea mays (2007), Mol. Plant Microbe Interact., 20, 707-716.
[Gu 2008] Gu, D.; Liu, X.; Wang, M.; Zheng, J.; Hou, W.; Wang, G.; Wang, J. Overexpression of ZmOPR1 in Arabidopsis enhanced the tolerance to osmotic and salt stress during seed germination (2008), Plant Sci., 174, 124-130.
[Tani 2008] Tani, T.; Sobajima, H.; Okada, K.; Chujo, T.; Arimura, S.; Tsutsumi, N.; Nishimura, M.; Seto, H.; Nojiri, H.; Yamane, H. Identification of the OsOPR7 gene encoding 12-oxophytodienoate reductase involved in the biosynthesis of jasmonic acid in rice (2008), Planta, 227, 517-526.
[Yara 2008] Yara, A.; Yaeno, T.; Hasegawa, M.; Seto, H.; Seo, S.; Kusumi, K.; Iba, K. Resistance to Magnaporthe grisea in transgenic rice with suppressed expression of genes encoding allene oxide cyclase and phytodienoic acid reductase (2008), Biochem. Biophys. Res. Commun., 376, 460-465.
[Breithaupt 2009] Breithaupt, C.; Kurzbauer, R.; Schaller, F.; Stintzi, A.; Schaller, A.; Huber, R.; Macheroux, P.; Clausen, T. Structural basis of substrate specificity of plant 12-oxophytodienoate reductases (2009), J. Mol. Biol., 392, 1266-1277.
[Beynon 2009] Beynon, E.R.; Symons, Z.C.; Jackson, R.G.; Lorenz, A.; Rylott, E.L.; Bruce, N.C. The role of oxophytodienoate reductases in the detoxification of the explosive 2,4,6-trinitrotoluene by Arabidopsis (2009), Plant Physiol., 151, 253-261.
[Li 2009] Li, W.; Liu, B.; Yu, L.; Feng, D.; Wang, H.; Wang, J. Phylogenetic analysis, structural evolution and functional divergence of the 12-oxo-phytodienoate acid reductase gene family in plants (2009), BMC Evol. Biol., 9, 90.
[Abu-Romman 2012] Abu-Romman, S. Molecular cloning and expression of 12-oxophytodienoic acid reductase gene from barley (2012), Aust. J. Crop Sci., 6, 649-655.
[Li 2011] Li, W.; Zhou, F.; Liu, B.; Feng, D.; He, Y.; Qi, K.; Wang, H.; Wang, J. Comparative characterization, expression pattern and function analysis of the 12-oxo-phytodienoic acid reductase gene family in rice (2011), Plant Cell Rep., 30, 981-995.
[Han 2011] Han, B.; Malone, T.; Kim, D.; Bingman, C.; Kim, H.; Fox, B.; Phillips Jr., G. Crystal structure of Arabidopsis thaliana 12-oxophytodienoate reductase isoform 3 in complex with 8-iso prostaglandin A 1 (2011), Proteins, 79, 3236-3241.
[Xin 2017] Xin, Z.; Zhang, J.; Ge, L.; Lei, S.; Han, J.; Zhang, X.; Li, X.; Sun, X. A putative 12-oxophytodienoate reductase gene CsOPR3 from Camellia sinensis, is involved in wound and herbivore infestation responses (2017), Gene, 615, 18-24 .
[Dong 2013] Dong, W.; Wang, M.; Xu, F.; Quan, T.; Peng, K.; Xiao, L.; Xia, G. Wheat oxophytodienoate reductase gene TaOPR1 confers salinity tolerance via enhancement of abscisic acid signaling and reactive oxygen species scavenging (2013), Plant Physiol., 161, 1217-1228 .
[Pigolev 2018] Pigolev, A.V.; Miroshnichenko, D.N.; Pushin, A.S.; Terentyev, V.V.; Boutanayev, A.M.; Dolgov, S.V.; Savchenko, T.V. Overexpression of Arabidopsis OPR3 in hexaploid wheat (Triticum aestivum L.) alters plant development and freezing tolerance (2018), Int. J. Mol. Sci., 19, 3989 .
[Kudisch 2020] Kudisch, B.; Oblinsky, D.G.; Black, M.J.; Zieleniewska, A.; Emmanuel, M.A.; Rumbles, G.; Hyster, T.K.; Scholes, G.D. Active-site environmental factors customize the photophysics of photoenzymatic old yellow enzymes (2020), J. Phys. Chem. B, 124, 11236-11249 .
[Komarkova 2020] Komarkova, M.; Chromy, J.; Pokorna, E.; Soudek, P.; Machova, P. Physiological and transcriptomic response of grey poplar (Populus x canescens Aiton Sm.) to cadmium stress (2020), Plants (Basel), 9, 1485 .
[Maynard 2020] Maynard, D.; Kumar, V.; Sproi, J.; Dietz, K.J. 12-Oxophytodienoic acid reductase 3 (OPR3) functions as NADPH-dependent alpha,beta-ketoalkene reductase in detoxification and monodehydroascorbate reductase in redox homeostasis (2020), Plant Cell Physiol., 61, 584-595 .